A biochemical reaction

Equation:
ATP + Xanthosine 5'-phosphate + L-Glutamine + H2O <=> AMP + Diphosphate + GMP + L-Glutamate

Compounds:
- H2O (C00001, H2O)
- ATP (C00002, C10H16N5O13P3)
- Diphosphate (C00013, H4P2O7)
- AMP (C00020, C10H14N5O7P)
- L-Glutamate (C00025, C5H9NO4)
- L-Glutamine (C00064, C5H10N2O3)
- GMP (C00144, C10H14N5O8P)
- Xanthosine 5'-phosphate (C00655, C10H13N4O9P)

Substrate-product pairs:
- L-Glutamate / L-Glutamine (RC00010)
- GMP / Xanthosine 5'-phosphate (RC00204)

Pathways:
- Purine metabolism (map00230)
- Metabolic pathways (map01100)
- Nucleotide metabolism (map01232)

Modules:
- Guanine ribonucleotide biosynthesis, IMP => GDP,GTP (M00050)

Name of this reaction: xanthosine-5'-phosphate:L-glutamine amido-ligase (AMP-forming)
KEGG reaction R01231

Enzymes:
- GMP synthase (glutamine-hydrolysing) (EC 6.3.5.2)

Orthologs:
- GMP synthase (glutamine-hydrolysing) (guaA, GMPS, K01951): human GMPS; budding yeast GUA1; Arabidopsis AT1G63660; E. coli guaA

Cross-references:
- RHEA: 11683
